Coenzyme A biosynthesis in Clostridium perfringens (strain ATCC 13124 / DSM 756 / JCM 1290 / NCIMB 6125 / NCTC 8237 / Type A)

Class: Cofactor biosynthesis

Sub-pathway: CoA from (R)-pantothenate
Step 1 of 5: Type III pantothenate kinase, gene coaX (CPF_2784), UniProt Q0TMI4, EC 2.7.1.33
  (R)-pantothenate + ATP = (R)-4'-phosphopantothenate + ADP + H(+) [RHEA:16373]
  Cofactors: NH4(+), K(+)
  Location: Cytoplasm
  Evidence for the pathway: by sequence model
Step 4 of 5: Phosphopantetheine adenylyltransferase, gene coaD (CPF_1982), UniProt Q0TPM5, EC 2.7.7.3
  (R)-4'-phosphopantetheine + ATP + H(+) = 3'-dephospho-CoA + diphosphate [RHEA:19801]
  Cofactors: Mg(2+)
  Location: Cytoplasm
  Function: Reversibly transfers an adenylyl group from ATP to 4'-phosphopantetheine, yielding dephospho-CoA (dPCoA) and pyrophosphate.
  Evidence for the pathway: by sequence model
